(Gal)2 (GlcNAc)2 (Kdn)1 (LFuc)3
KEGG glycan G04455

[Properties]
Mass: 1437.3
Composition: (Gal)2 (GlcNAc)2 (Kdn)1 (LFuc)3

[Cross-references]
CCSD
GlyTouCan: G89507KO
JCGGDB: JCGG-STR010964
